CRELD2: innate immunity interactions
Curated in InnateDB. Organism: Homo sapiens.

CDKN2A physically associates with CRELD2 (physical association). coimmunoprecipitation, epithelial cell, embryonic kidney cell line, PMID 21988832